Regulog: SPy1285 - Streptococcaceae
Species: Streptococcaceae
Database: RegPrecise 3
Biological process: Transport
Regulator family: GntR/Others
Regulator type: Transcription factor
Regulation mode: repressor
Genomes: Streptococcus pyogenes M1 GAS (9 genes); Streptococcus pneumoniae TIGR4 (7 genes); Streptococcus agalactiae 2603V/R (7 genes); Streptococcus mutans UA159 (8 genes); Streptococcus uberis 0140J (9 genes); Streptococcus thermophilus CNRZ1066 (3 genes); Streptococcus mitis B6 (6 genes); Streptococcus suis 05ZYH33 (10 genes); Streptococcus gordonii str. Challis substr. CH1 (2 genes); Streptococcus dysgalactiae subsp. equisimilis GGS_124 (9 genes); Streptococcus equi subsp. zooepidemicus MGCS10565 (10 genes); Streptococcus gallolyticus UCN34 (9 genes)
Most common sites: TTGTATTAGCGTAAAAGTACAA, GTGTATTATATATCTAGTACAA, TTGTATTATTTAATTAAGACAA, CTGTACCATTTAATTAGTACAA, TTGTCTTATACAAATAGTACAA, TTGTATCAAAGTGCTAGTATAG

Regulated gene orthologs, most conserved first:
- SPy1285 (Predicted transcriptional regulator, GntR family): 11 of 12 genomes (SPy1285, SP_1714, SAG0938, SMU.1193, SUB1003, str1435, smi_0581, SSU05_0541, SDEG_1097, Sez_0879, GALLO_0987)
- SPy1287 (Predicted ABC transporter, ATP-binding protein 2): 10 of 12 genomes (SPy1287, SP_1715, SMU.1195, SUB1005, str1437, smi_0579, SSU05_0539, SDEG_1099, Sez_0877, GALLO_0985)
- SPy0836 (Predicted ABC transporter, periplasmic protein): 10 of 12 genomes (SPy0836, SP_0785, SAG1361, SMU.862, SUB0736, smi_0839, SSU05_0513, SDEG_0798, Sez_1122, GALLO_1332)
- SPy0837 (Predicted ABC transporter, ATP-binding protein): 10 of 12 genomes (SPy0837, SP_0786, SAG1360, SMU.863, SUB0737, smi_0840, SSU05_0514, SDEG_0799, Sez_1121, GALLO_1331)
- SPy0838 (Predicted ABC transporter, permease protein): 10 of 12 genomes (SPy0838, SP_0787, SAG1359, SMU.864, SUB0738, smi_0841, SSU05_0516, SDEG_0800, Sez_1120, GALLO_1330)
- SAG0280 (ABC-type multidrug transport system, ATPase component): 10 of 12 genomes (SPy1674, SP_1381, SAG0280, SMU.1041, SUB1425, SSU05_0748, SGO_0798, SDEG_1733, Sez_1596, GALLO_0402)
- SAG0281 (ABC transporter permease protein): 10 of 12 genomes (SPy1673, SP_1380, SAG0281, SMU.1042, SUB1424, SSU05_0747, SGO_0799, SDEG_1732, Sez_1594, GALLO_0403)
- SPy1286 (Predicted ABC transporter, ATP-binding protein 1): 9 of 12 genomes (SPy1286, SMU.1194, SUB1004, str1436, smi_0580, SSU05_0540, SDEG_1098, Sez_0878, GALLO_0986)
- SAG0279 (hypothetical protein): 6 of 12 genomes (SPy1675, SAG0279, SUB1426, SDEG_1734, Sez_1597, GALLO_0401)
